# Platelet-derived growth factor BB complex
Organism: Homo sapiens
Complex Portal accession: CPX-1876
Also called: PDGFB complex; PDGF-BB complex; PDGF-BB homodimer; Platelet-derived growth factor BB homodimer
Assembly: Homodimer

A-chain of the platelet-derived growth factor (PDGF). Binds to and activates PDGF receptor alpha (PDGFRalpha, P16234) and beta (PDGFRbeta, P09619) subunits by inducing receptor dimerisation and tyrosine phosphorylation. Is a potent mitogen for cells of mesenchymal origin. Plays an essential role in the regulation of embryonic development, cell proliferation, cell migration, survival and chemotaxis. Required for normal proliferation and recruitment of pericytes and vascular smooth muscle cells in the central nervous system, skin, lung, heart and placenta. Required for normal blood vessel development, and for normal development of kidney glomeruli. Plays an important role in wound healing.

Properties: Homodimer. Binds to PDGF receptor alpha and beta homo- and heterodimers (CPX-2882, CPX-2883 & CPX-2884). Assembled into disulphide-linked dimers in the endoplasmic reticulum as inactive precursors. Proteolytic processing is necessary for activation and biological function in the exocytic pathway. P01127 also forms dimers with PDGF A-chain (P04085, CPX-1875) in which case it can bind to either alpha or beta subunits of the PDGF receptor (P16234 and P09619, respectively).

Gene Ontology: platelet-derived growth factor receptor binding (GO:0005161); platelet-derived growth factor complex (GO:1990265); growth factor activity (GO:0008083); platelet-derived growth factor receptor signaling pathway (GO:0048008)

Components:
- PDGFB (Platelet-derived growth factor subunit B, UniProt P01127), 2 copies

Disease: Meningioma [MONDO:0016642]: a mostly benign primary tumor of the meninges (arachnoid cap cells), usually located in the supratentorial compartment, commonly appearing in the sixth and seventh decade of life, clinically silent in most cases or causing hyperostosis close to the tumor and resulting in focal bulging and localized pain in less than 10% of cases. Additional features may include headache, seizures, gradual personality changes (apathy and dementia), anosmia, impaired vision, exophthalmos, hearing loss, ataxia, dysmetria, hypotonia, nystagmus, and rarely spontaneous bleeding.; Dermatofibrosarcoma protuberans (DFSP) [MONDO:0011934]: a rare infiltrating soft tissue sarcoma, generally of low grade malignancy, arising from the dermis of the skin and characteristically associated with a specific chromosomal translocation t(17;22). DFSP can present at any age, including infancy and childhood, but usually presents in the 2nd to 5th decade of life. Between 85 and 90% of tumors are low grade lesions, with the remainder classified as the high grade fibrosarcomatous (FS) type. The lesions typically present as an indurated pink or violet-red plaque or nodular mass on the trunk, proximal extremities, or head and neck region. Growth tends to be slow with local infiltration into deeper tissues and a propensity for local recurrence after excision. However, metastases are rare. Occurrence is sporadic.; Bilateral striopallidodentate calcinosis (Idiopathic basal ganglia calcification) [MONDO:0008947]: Bilateral striopallidodentate calcinosis (BSPDC, also erroneously called Fahr disease) is characterized by the accumulation of calcium deposits in different brain regions, particularly the basal ganglia and dentate nucleus, and is often associated with neurodegeneration.
Reactome: R-HSA-184206, R-HSA-184204, R-HSA-2426276, R-HSA-380748, R-HSA-381938
PDB structures: 1pdg
Evidence: physical interaction evidence used in manual assertion (ECO:0000353); intact:EBI-2881377
References: PMID 15207811